# Cryptorchidism
Organism: Homo sapiens
Source: DisGeNet, disease

Members (9):
ATRX, BCL2L1, CASP3, CBL, CHRM3, GPX4, HSD3B2, INSL3, RXFP2